(Z)-3-Ureidoacrylate peracid (cpd21464) in ModelSEED biochemistry

formula C4H6N2O4, charge 0, mass 146.0; SMILES NC(=O)N/C=C\C(=O)OO; InChIKey AJFKXWQDHFYKFK-UPHRSURJSA-N

Synonyms: (2Z)-3-(carbamoylamino)prop-2-eneperoxoic acid; Ureidoperacrylic acid; peroxy ureidoacrylate; ureidoacrylate peracid; ureidoperacrylic acid

KEGG C20231; MetaCyc CPD0-2338

Formed in:
- O2 + Uracil + FMNH2 => FMN + (Z)-3-Ureidoacrylate peracid (rxn16776, EC 1.14.99.46)
Consumed in:
- H2O + (Z)-3-Ureidoacrylate peracid <=> H+ + Carbamate + (Z)-3-Peroxyaminoacrylate (rxn16794, EC 3.5.1.-, 3.5.1.110)
- H2O + H+ + (Z)-3-Ureidoacrylate peracid => CO2 + NH3 + (Z)-3-Peroxyaminoacrylate (rxn16795, EC 3.5.1.110)
- NADH + (Z)-3-Ureidoacrylate peracid => H2O + NAD + Ureidoacrylate (rxn16827)